YJU2 (SGD:S000001578)
GO-CAM causal activity model. Organism: Saccharomyces cerevisiae S288C.

Annotated activities:
- YJU2 acts in generation of catalytic spliceosome for first transesterification step [PMID 17515604]
Other statements:
- YJU2 (contributes to first spliceosomal transesterification activity) [PMID 17515604]
- YJU2 (located in nucleus) [PMID 14562095]
- YJU2 (part of U2-type catalytic step 1 spliceosome) [PMID 17515604]